Pathway: tricarboxylic acid cycle
Organism: Acinetobacter baumannii (strain ACICU)

Class: Carbohydrate metabolism

Sub-pathway: oxaloacetate from (S)-malate (quinone route)
Step 1 of 1: Probable malate:quinone oxidoreductase, gene mqo (ACICU_00887), UniProt B2HV78, EC 1.1.5.4
  (S)-malate + a quinone = a quinol + oxaloacetate [RHEA:46012]
  Cofactors: FAD
  Evidence for the pathway: by sequence model

Sub-pathway: succinate from succinyl-CoA (ligase route)
Step 1 of 1: Succinate--CoA ligase [ADP-forming] subunit beta, gene sucC (ACICU_02952), UniProt B2HXG0, EC 6.2.1.5
  succinyl-CoA + ADP + phosphate => succinate + ATP + CoA [RHEA:17661]
  succinyl-CoA + GDP + phosphate => GTP + succinate + CoA [RHEA:22120]
  Cofactors: Mg(2+)
  Evidence for the pathway: by sequence model
